MNXR162179: Phospholipase D (18:0/18:0) (phosphatidylcholine)

Reaction: Phosphatidylcholine(18:0/18:0) (MNXM1093747) + H2O (WATER) = 3-(Phosphonooxy)-1,2-propanediyl dioctadecanoate (MNXM737489) + choline (MNXM90)
Not balanced or not checked.
Compounds:
- Phosphatidylcholine(18:0/18:0) (MNXM1093747; biggM:pc180)
- H2O (WATER; mnx:WATER), H2O, charge 0, SMILES [H]O[H]
- 3-(Phosphonooxy)-1,2-propanediyl dioctadecanoate (MNXM737489; chebi:176709), C39H77O8P, charge 0, SMILES CCCCCCCCCCCCCCCCCC(=O)OCC(COP(=O)(O)O)OC(=O)CCCCCCCCCCCCCCCCC
- choline (MNXM90; chebi:15354), C5H14NO, charge 1, SMILES C[N+](C)(C)CCO

The same reaction in each source database:
- BiGG PLDPC_STC_STC_c (Phospholipase D (18:0/18:0) (phosphatidylcholine)): Choline C5H14NO + H+ + 1,2-dioctadecanoyl-sn-glycerol 3-phosphate = H2O H2O + Phosphatidylcholine(18:0/18:0)
